Curated chemical-gene interactions, Comparative Toxicogenomics Database
Organism: Homo sapiens

Interactions in context:
- the compound promotes the reaction [20-hydroxy-5,8,11,14-eicosatetraenoic acid results in increased expression of ACTA2 mRNA] (PMID 36368619)
- the compound promotes the reaction [20-hydroxy-5,8,11,14-eicosatetraenoic acid results in increased expression of ACTA2 protein] (PMID 36368619)
- the compound inhibits the reaction [isoliquiritigenin results in decreased activity of AKT1 protein] (PMID 23747687)
- the compound inhibits the reaction [isoliquiritigenin results in decreased phosphorylation of and results in decreased activity of AKT1 protein] (PMID 25094029)
- the compound inhibits the reaction [isoliquiritigenin results in increased cleavage of CASP3 protein] (PMID 25094029)
- the compound inhibits the reaction [isoliquiritigenin results in increased cleavage of CASP9 protein] (PMID 25094029)
- the compound promotes the reaction [20-hydroxy-5,8,11,14-eicosatetraenoic acid results in increased expression of COL1A1 mRNA] (PMID 36368619)
- the compound promotes the reaction [20-hydroxy-5,8,11,14-eicosatetraenoic acid results in increased expression of COL1A1 protein] (PMID 36368619)
- the compound inhibits the reaction [isoliquiritigenin results in decreased expression of MMP2 mRNA] (PMID 25094029)
- the compound inhibits the reaction [isoliquiritigenin results in decreased expression of MMP2 protein] (PMID 25094029)
- the compound inhibits the reaction [isoliquiritigenin results in decreased expression of MMP9 mRNA] (PMID 25094029)
- the compound inhibits the reaction [isoliquiritigenin results in decreased expression of MMP9 protein] (PMID 25094029)
- the compound promotes the reaction [20-hydroxy-5,8,11,14-eicosatetraenoic acid results in increased phosphorylation of SMAD3 protein] (PMID 36368619)
- the compound promotes the reaction [20-hydroxy-5,8,11,14-eicosatetraenoic acid results in increased expression of TGFB1 mRNA] (PMID 36368619)
- the compound promotes the reaction [20-hydroxy-5,8,11,14-eicosatetraenoic acid results in increased expression of TGFB1 protein] (PMID 36368619)

Effects on cell and tissue processes:
- the compound inhibits the reaction [isoliquiritigenin results in increased anoikis], in Breast, Cell Line, Tumor (PMID 25094029)
- the compound results in increased positive regulation of cell population proliferation, in Liver, Cell Line (PMID 36368619)

Compound: 20-hydroxyeicosa-5(Z),14(Z)-dienoic acid (MeSH C494665)
